Source: MetaCyc pathway diagram

Processes:
1. oxaloacetate + glu <=> 2-oxoglutarate + asp
   catalysed by: AspC (needs or is activated by PLP) (inhibited by 2-methylaspartate, maleate, (S)-4-amino-4,5-dihydro-2-thiophenecarboxylate); aspartate aminotransferase; aspartate transaminase; aspartate aminotransferase 1; aspartate aminotransferase (needs or is activated by PLP) (inhibited by adipate, maleate, glutarate, succinate); aspartate transaminase [multifunctional]; aspartate aminotransferase (needs or is activated by PLP) (inhibited by sodium tetrahydridoborate); AspC; aspartate transaminase [mitochondrion]; SerC
2. asp + ATP => L-aspartyl-4-phosphate + ADP
   catalysed by: ThrA (needs or is activated by L-homoserine) (inhibited by lys, thr); MetL; LysC (inhibited by lys, S-(2-aminoethyl)-L-cysteine, leu); AT3G02020; aspartate kinase II (aspartate kinase II α subunit, aspartate kinase II β subunit) (needs or is activated by K+, ammonium) (inhibited by lys); YclM (needs or is activated by thr) (inhibited by lys); LysC; aspartate kinase (needs or is activated by Mg2+) (inhibited by thr); aspartokinase (aspartokinase α subunit, aspartokinase β subunit)
3. NADPH + L-aspartyl-4-phosphate + H+ <=> phosphate + NADP+ + L-aspartate-semialdehyde
   catalysed by: Asd; aspartate semialdehyde dehydrogenase; Asd (inhibited by formaldehyde); Asd (inhibited by K+, borate, glutathione, L-2-amino-4-oxo-5-chloropentanoate, N-ethylmaleimide, ammonium, Na+, 5,5'-dithio-bis-2-nitrobenzoate, iodoacetate, p-hydroxymercuribenzoate, L-cystine, tris)
4. L-aspartate-semialdehyde + NAD(P)H + H+ => L-homoserine + NAD(P)+
   catalysed by: MetL; ThrA (needs or is activated by ATP, K+) (inhibited by L-2-amino-4-oxo-5-chloropentanoate, thr)
5. L-homoserine + acetyl-CoA <=> coenzyme A + O-acetyl-L-homoserine
   catalysed by: MetX; homoserine O-acetyltransferase (inhibited by SeMet, met, trifluoromethionine, SAM, L-ethionine, α-methylmethionine); Met2 (inhibited by SAH, O-succinyl-L-homoserine, L-homocysteine, cys, SAM, O-acetyl-L-serine, O-acetyl-L-homoserine, penicillamine, O-phospho-L-homoserine); MetA
6. sulfate + H+ + ATP <=> APS + diphosphate
   catalysed by: sulfate adenylyltransferase; sulfate adenylyltransferase (CysD, CysN); APS3; 3'-phosphoadenosine 5'-phosphosulfate synthase 1; Met3 (needs or is activated by Mg2+) (inhibited by hydrogen sulfide, AMP, APS); APS4; assimilatory sulfate adenylyltransferase (CysN, CysD); ATP sulfurylase [chloroplast]; Sat; 3'-phosphoadenosine 5'-phosphosulfate synthase 2
7. APS + ATP <=> H+ + PAPS + ADP
   catalysed by: APS kinase [plastid]; 3'-phosphoadenosine 5'-phosphosulfate synthase 2; CysC (needs or is activated by Mg2+) (inhibited by APS, PAPS, MgADP); a thioredoxin [plastid] + APS kinase [plastid] (inhibited by ATP [plastid]); 3'-phosphoadenosine 5'-phosphosulfate synthase 1; Met14
8. a reduced thioredoxin + PAPS <=> sulfite + an oxidized thioredoxin + 3',5'-ADP + 2 H+
   catalysed by: CysH (inhibited by 3',5'-ADP); Met16
9. 5 H+ + sulfite + 3 NADPH => 3 H2O + hydrogen sulfide + 3 NADP+
10. O-acetyl-L-homoserine + hydrogen sulfide <=> H+ + acetate + L-homocysteine
   catalysed by: MetY (inhibited by SAM, met); O-acetylhomoserine sulfhydrylase (needs or is activated by PLP) (inhibited by L-homoserine, met, O-acetyl-L-serine); Met17 (needs or is activated by PLP) (inhibited by O-succinyl-L-homoserine, L-homoserine, L-penicillamine, semicarbazide, met, hydroxylamine, phenylhydrazine); MetY
11. L-homocysteine + 5-methyltetrahydropteroyl tri-L-glutamate <=> met + tetrahydropteroyl tri-L-glutamate
   catalysed by: methionine synthase; MetE (inhibited by phosphate, EDTA); MetE; MetE [extracellular region] (needs or is activated by Zn2+ [extracellular region]) (inhibited by EDTA [extracellular region], tetrahydropteroyl-α-glutamylglutamate [extracellular region], 5-methyl-tetrahydropteroyl-α-glutamylglutamate [extracellular region], pteroyl-γ-glutamyl-γ-glutamylglutamate [extracellular region]); homocysteine methyltransferase
12. L-homocysteine + a 5-methyltetrahydrofolate => met + a tetrahydrofolate
   catalysed by: methionine synthase; MetH; MetE; MetH (needs or is activated by Zn2+, methylcobalamin) (inhibited by tetrahydropteroyl mono-L-glutamate, met)

This is the pathway superpathway of L-methionine biosynthesis (by sulfhydrylation)

Identifier: PWY-5345
